Cyp7b1 (MGI:MGI:104978)
Organism: Mus musculus
Type: Gene Ontology causal activity model

Annotated activities:
- Cyp7b1 acts causally upstream of or within positive regulation of epithelial cell proliferation (occurs in prostate epithelium) [PMID 12370428]
- Cyp7b1 acts causally upstream of or within prostate gland epithelium morphogenesis [PMID 12370428]
- Cyp7b1 acts causally upstream of or within positive regulation of epithelial cell proliferation (occurs in ventral prostate gland) [PMID 12370428]
- Cyp7b1 acts causally upstream of or within negative regulation of intracellular estrogen receptor signaling pathway [PMID 12370428]